fucoidan degradation locus of Neorhodopirellula lusitana (PUL0782)
============================================================

Experimentally studied polysaccharide utilization locus (dbCAN-PUL).
Substrate: fucoidan
Direction: degradation
Organism: Neorhodopirellula lusitana
Genome: NZ_CAWLDM010000001.1, 5325807-5350204
Loci: 
Evidence: RNA-seq, differential gene expression, HPAEC-PAD, SDS-PAGE, para-hydroxybenzoic acid (PAHBAH) assay, reducing-sugar assay, Carbohydrate Polyacrylamide Gel Electrophoresis (C-PAGE), enzyme activity assay 
PMID: 39738071
CAZyme families: GH109,GH117,GH29
Paper: Mechanisms of recalcitrant fucoidan breakdown in marine Planctomycetota. 39738071, Nat Commun. 2024 Dec 30;15(1):10906. doi: 10.1038/s41467-024-55268-w.

Marine brown algae produce the highly recalcitrant polysaccharide fucoidan, contributing to long-term oceanic carbon storage and climate regulation. Fucoidan is degraded by specialized heterotrophic bacteria, which promote ecosystem function and global carbon turnover using largely uncharacterized mechanisms. Here, we isolate and study two Planctomycetota strains from the microbiome associated with the alga Fucus spiralis, which grow efficiently on chemically diverse fucoidans. One of the strains appears to internalize the polymer, while the other strain degrades it extracellularly. Multi-omic approaches show that fucoidan breakdown is mediated by the expression of divergent polysaccharide utilization loci, and endo-fucanases of family GH168 are strongly upregulated during fucoidan digestion. Enzymatic assays and structural biology studies reveal how GH168 endo-fucanases degrade various fucoidan cores from brown algae, assisted by auxiliary hydrolytic enzymes. Overall, our results provide insights into fucoidan processing mechanisms in macroalgal-associated bacteria.

Genes in order:

ACI5KW_RS19315 (tnpC), 914-2308 (+): IS66 family transposase
ACI5KW_RS19325, 3008-4780 (-): sulfatase-like hydrolase/transferase
ACI5KW_RS19330, 4872-6365 (-): sulfatase
ACI5KW_RS19335, 6422-7345 (-): 3-keto-disaccharide hydrolase
ACI5KW_RS19340, 7299-8708 (-): sulfatase-like hydrolase/transferase
ACI5KW_RS19345, 8705-10345 (-): sulfatase-like hydrolase/transferase
ACI5KW_RS19350, 10345-11907 (-): CAZyme, GH29
ACI5KW_RS19355, 12005-14899 (-): CAZyme, GH117
ACI5KW_RS19360, 15000-15866 (-): family 16 glycoside hydrolase
ACI5KW_RS19365, 15983-17338 (-): CAZyme, GH109
ACI5KW_RS19370, 17392-18120 (-): family 16 glycoside hydrolase
ACI5KW_RS19375, 18355-20769 (-): DUF1592 domain-containing protein
ACI5KW_RS19380, 20784-22100 (-): DUF1552 domain-containing protein
ACI5KW_RS19385, 22105-23862 (-): signal transduction protein, FecR
ACI5KW_RS19390, 23859-24311 (-): signal transduction protein, Sigma70_r2,Sigma70_r4_2